Antivenin (Crotalidae) polyvalent (USP)
KEGG drug D02963

Efficacy:
Immunizing agent (passive)

Classification:
Orphan drugs in the USA [br08355.html] > Orphan drugs in the USA

Cross-references:
PubChem:
